mucoidy inhibitor gene A (muiA, PA1494)

Organism: Pseudomonas aeruginosa PAO1
Location: Outer Membrane
General function: regulation of polysaccharide biosynthetic process

Gene Ontology
Process: regulation of polysaccharide biosynthetic process